Protein lipoylation via endogenous pathway in Aspergillus niger (strain ATCC MYA-4892 / CBS 513.88 / FGSC A1513)

Class: Protein modification

Sub-pathway: protein N(6)-(lipoyl)lysine from octanoyl-[acyl-carrier-protein]
Step 2 of 2: Lipoyl synthase, mitochondrial, gene An11g09760, UniProt A5ABM5, EC 2.8.1.8
  [[Fe-S] cluster scaffold protein carrying a second [4Fe-4S](2+) cluster] + N(6)-octanoyl-L-lysyl-[protein] + 2 oxidized [2Fe-2S]-[ferredoxin] + 2 S-adenosyl-L-methionine + 4 H(+) = [[Fe-S] cluster scaffold protein] + N(6)-[(R)-dihydrolipoyl]-L-lysyl-[protein] + 4 Fe(3+) + 2 hydrogen sulfide + 2 5'-deoxyadenosine + 2 L-methionine + 2 reduced [2Fe-2S]-[ferredoxin] [RHEA:16585]
  Cofactors: [4Fe-4S] cluster
  Location: Mitochondrion
  Evidence for the pathway: by sequence model
